# Etelcalcetide
KEGG drug group DG01856
Also called: Velcalcetide

Members:
- D10676  Etelcalcetide (USAN/INN)
- D10677  Etelcalcetide hydrochloride (JAN/USAN); Velcalcetide hydrochloride (USAN)  <JP/US>

Comment:
- ATC code: H05BX04
